Candidate Homo sapiens genes, from OCR of the figure and alias matching: EGF, SMAD3, CDH1

Caption: Mechanism of TD formation. Tumor cell-secreted TGF-β induces fibroblast activation and their transformation into CAFs, and CAFs exhibit the expression of TWIST transcription factor, which is activated by various pathways including TGF-β, Wnt, and RTK signaling. This activation downregulates several epithelial markers to facilitate the formation of EMT-TB-TD; EGF derived from tumor cells leads to immature CAFs, which reconstitute ECM to form immature DR, and activate Wnt/β-catenin signaling pathway to promote the formation of EMT-TB-TD. CAFs, cancer-associated fibroblasts; DR, desmoplastic reaction; ECM, extracellular matrix; EGF, epidermal growth factor; EMT, epithelial-mesenchymal transition; RTK, receptor tyrosine kinases; TB, tumor budding; TD, tumor deposit; TGF-β, transforming growth factor-β; ZO-1, zonula occludens-1
Paper: A prognostic nomogram based on desmoplastic reaction/tumor deposit modified lymph node staging in colorectal cancer. Longting Geng, et al. J Gastrointest Oncol. 2025 Apr 27;16(2). PMC12078813, F8
Pathway figure: TD formation
